Pathway figure: MARV replication cycle
Paper: Marburg Virus Reverse Genetics Systems. Kristina Maria Schmidt, et al. Viruses. 2016 Jun;8(6):178. PMC4926198, F2

Caption: MARV replication cycle. MARV attaches to the surface of target cells by binding to attachment factors (1); following endocytosis (2); glycoprotein subunit GP1 is cleaved by endosomal proteases (3) facilitating binding to Niemann-Pick C1 (NPC1); the entry receptor (4); fusion is mediated in a pH-dependent manner by glycoprotein subunit GP2. Following release of viral nucleocapsid into the cytosol (5); transcription of the viral genome takes place (6); mRNA is subsequently translated by the host cell machinery (7); synthesis of GP takes place at the endoplasmic reticulum (ER) and undergoes multiple post-translational modifications on its way through the classical secretory pathway (8); positive sense antigenomes are synthesized from the incoming viral genomes (9); these intermediate products then serve as templates to replicate new negative-sense genomes (10); after cleavage in the Golgi, GP is transported to multivesicular bodies (MVB) and to the cell membrane where budding takes place preferentially from filopodia (11); nucleocapsids and viral protein (VP) 24 are also recruited to sites of viral budding (12); which is mainly driven by VP40 (13); figure and modified legend from [].
